26S proteasome regulatory subunit N3
KEGG ortholog K03033
Symbol: PSMD3, RPN3

Pathways
- Proteasome (map03050)
- Alzheimer disease (map05010)
- Parkinson disease (map05012)
- Amyotrophic lateral sclerosis (map05014)
- Huntington disease (map05016)
- Spinocerebellar ataxia (map05017)
- Prion disease (map05020)
- Pathways of neurodegeneration - multiple diseases (map05022)
- Epstein-Barr virus infection (map05169)

Functional classification
- KEGG Orthology (KO) > Brite Hierarchies > Protein families: genetic information processing > Proteasome
- Proteasome > Eukaryotic proteasome > Regulatory particles > PA700 (19S proteasome) > non-ATPase subunits

Genes in model organisms
- Homo sapiens (human): PSMD3
- Mus musculus (house mouse): Psmd3
- Drosophila melanogaster (fruit fly): Rpn3
- Caenorhabditis elegans (nematode): rpn-3
- Saccharomyces cerevisiae (budding yeast): RPN3
- Arabidopsis thaliana (thale cress): EMB2719, AT1G75990
- Rattus norvegicus (rat): Psmd3
- Danio rerio (zebrafish): psmd3
- Schizosaccharomyces pombe (fission yeast): rpn3
- Oryza sativa japonica (Japanese rice): 4346252, 4347735

References
- Hirano Y et al. Large- and small-scale purification of mammalian 26S proteasomes. Methods Enzymol 399:227-40 (2005) doi:10.1016/S0076-6879(05)99015-0
- Kominami K et al. Yeast counterparts of subunits S5a and p58 (S3) of the human 26S proteasome are encoded by two multicopy suppressors of nin1-1. Mol Biol Cell 8:171-87 (1997) PMID:9017604
